EC 3.7.1.23: maleylpyruvate hydrolase

Reaction catalysed:
- 3-maleylpyruvate + H2O = maleate + pyruvate + H(+)
Comments:
- The enzyme, characterized from the bacterium Pseudomonas alcaligenes NCIMB 9867, catalyzes the hydrolysis of 3-maleylpyruvate, the ring-cleavage product of gentisate.
- The enzyme can also act on a number of maleylpyruvate derivatives, such as (2E)-2-methyl-4,6-dioxohept-2-enedioate and (2E)-3-methyl-4,6-dioxohept-2-enedioate.
- May be identical to EC 3.7.1.5.
Class: Hydrolases (EC 3.-.-.-) > Acting on carbon-carbon bonds (EC 3.7.-.-) > In ketonic substances (EC 3.7.1.-)
Rhea reactions: 3-maleylpyruvate + H2O = maleate + pyruvate + H(+) (RHEA:47956)

Swiss-Prot proteins (1 in 1 organisms):
- Aquipseudomonas alcaligenes (Pseudomonas alcaligenes): hbzF (Q0QFQ3)
